19-Hydroxytabersonine
KEGG compound C11642

[Properties]
* Formula: C21H24N2O3
* Exact mass: 352.1787
* Mol weight: 352.43

[Reactions]
* 19-Hydroxytabersonine <=> Horhammericine (R05871)
* Tabersonine <=> 19-Hydroxytabersonine (R05872)

[Pathways]
* Indole alkaloid biosynthesis (map00901)

[Classification]
* Phytochemical compounds > Alkaloids > Alkaloids derived from tryptophan and anthranilic acid > Indole alkaloids

[Cross-references]
* PubChem: 13807
* ChEBI: 797
* KNApSAcK: C00024501
* J-GLOBAL: J2.775.700F
